Pathway figure: DNA Repair in Genomic Instability of Multiple Myeloma
Paper: The Role of DNA Repair in Genomic Instability of Multiple Myeloma. Jana Yasser Hafez Ali, et al. Int J Mol Sci. 2022 May;23(10):5688. PMC9144728, F6

Caption: The Different Outcomes of DSB Repair. When a DSB forms, one of two things can occur, (A) DNA end resection can dictate pathway choice. If DNA ends are resected, one of three pathways can be used to repair the lesion: Homologous Recombination (HR), Single-Strand Annealing (SSA), or Microhomology-mediated End Joining (MMEJ). (B) HR repair will continue if the cells are in S/G2 phase and will result in high-fidelity and template dependent DSB repair. If there is no sister chromatid available in the cell, one of two pathways can be used for repair: MMEJ or SSA. (C) MMEJ involves microhomology, ranging from 2 to 20 nucleotides in length and can ultimately result in genomic instability in the form of deletions and insertions in chromosomes or hypermutagenesis. (D) SSA requires end resection and complementary sequences more than 25 nucleotides in length and can generate interchromosomal deletions or translocations. (E) If the DNA ends are protected, canonical NHEJ (c-NHEJ) will dominate where Ku70/80 heterodimer will bind, resulting in minimal end processing, synthesis, and ligation.
